RPS8A (SGD:S000000168)
GO-CAM causal activity model. Organism: Saccharomyces cerevisiae S288C.

Annotated activities:
- RPS8A acts in maturation of SSU-rRNA from tricistronic rRNA transcript (SSU-rRNA, 5.8S rRNA, LSU-rRNA) [genetic interaction: PMID 16246728]
- RPS8A has structural constituent of ribosome [direct assay: PMID 18782943]
Other statements:
- RPS8A (part of 90S preribosome) [high throughput direct assay: PMID 12150911]
- RPS8A (part of cytosolic small ribosomal subunit) [direct assay: PMID 18782943]